EC 1.1.1.111: 3-(imidazol-5-yl)lactate dehydrogenase (BRENDA)
Reaction: (S)-3-(Imidazol-5-yl)lactate + NAD(P)+ = 3-(Imidazol-5-yl)pyruvate + NAD(P)H + H+
Class: Oxidoreductases > Acting on the CH-OH group of donors > With NAD+ or NADP+ as acceptor
Synonyms: imidazol-5-yl lactate dehydrogenase
BRENDA pathways: histidine metabolism
MetaCyc pathways: 3-(imidazol-5-yl)lactate salvage; L-histidine degradation IV; L-histidine degradation V
KEGG pathways: Histidine metabolism

Protein in Delftia acidovorans: studied in [Coote 1969]
Natural substrates and products in Delftia acidovorans: (S)-3-(imidazol-5-yl)lactate + NAD(P)+ <=> 3-(imidazol-5-yl)pyruvate + NAD(P)H (imidazoyl-lactate formation is favoured) [Coote 1969]
Cofactors in Delftia acidovorans: NAD(P)+ (58% enzyme activity with NADH compared to NADPH) [Coote 1969]
Specific activity in Delftia acidovorans: 7 µmol/min/mg (in crude extracts, cofactor NADH) [Coote 1969]; 12 µmol/min/mg (in crude extracts, cofactor NADPH) [Coote 1969]

References:
[Coote 1969] Coote, J.G.; Hassall, H. The role of imidazol-5-yl-lactate-nicotinamide-adenine dinucleotide phosphate oxidoreductase and histidine-2-oxoglutarate aminotransferase in the degradation of imidazol-5-yl-lactate by Pseudomonas acidovorans (1969), Biochem. J., 111, 237-239.